Pathway figure: Mitochondria-dependent apoptosis pathway
Paper: New Insights into Antioxidant Peptides: An Overview of Efficient Screening, Evaluation Models, Molecular Mechanisms, and Applications. Yuhao Zhang, et al. Antioxidants (Basel). 2024 Feb;13(2). PMC10886007, F2
Possible Homo sapiens genes, matched automatically to the figure's text: BCL2, BAX, HTRA2, ENDOG, BID

Caption: Mitochondria-dependent apoptosis pathway. TNFR1: tumor necrosis factor receptor-1; DR4/5: death receptor 4/5; FasR: Fas receptor; Caspase: cysteinyl aspartate specific proteinase; tBID: truncated BID; Apaf1: apoptotic protease-activating factor 1; AIF: apoptosis-inducing factor; ENDOG: endonuclease G; Cytc: cytochrome c; IAPs: inhibitors of apoptosis proteins
